BAY 60-6583
Rattus norvegicus, Comparative Toxicogenomics Database, MeSH C518875

Interactions in context:
- BAY 60-6583 binds to and results in increased activity of ADORA2B protein (PMID 19749167)
